Casini2022 - genome scale metabolic model (iMTD22IC) of Methanothermobacter thermautotrophicus Delta H (BioModels MODEL2211290001): Methanogenesis: NiFe center synthesis, Arginine Biosynthesis, Pyrimidine Biosynthesis
Organism: Methanothermobacter thermautotrophicus str. Delta H
1 reaction and 2 genes.

- 2 ATP + L-Glutamine + Bicarbonate + water => 2 ADP + Phosphate + L-Glutamate + Carbamoyl phosphate + 2 Intracellular proton, H+_c in the cytosol. CarAB: Carbamoyl-phosphate synthase (EC 6.3.5.5), encoded by ISG35_04710 and ISG35_04715.

Genes: ISG35_04710, ISG35_04715